BE 2254
Cricetinae, Comparative Toxicogenomics Database, MeSH C010652

Interactions in context:
- BE 2254 binds to and results in decreased activity of ADRA1B protein (PMID 11191834)
